Sco-GEM: 4 hydroxyphenylacetate catabolism
Organism: Streptomyces coelicolor A3(2)
1 reaction and 5 genes.
The model file names no subsystems; reactions are grouped by the subsystem or pathway that their identifiers have in BiGG, VMH, KEGG or MetaCyc, so a group may be only a fragment of its pathway.

1. 2-hydroxy-5-carboxymethylmuconate semialdehyde dehydrogenase (CMCMSAD), EC 1.2.1.60
   2-hydroxy-5-carboxymethylmuconatesemialdehyde + H2O + NAD+ => 5-carboxymethyl-2-hydroxymuconate + 2 H+ + NADH  (cytoplasm)
   Genes: SCI35.34c or SCI30A.27c or SCK13.05c or SCO5666 or G_SCO7139

Genes: SCI35.34c, SCI30A.27c, SCK13.05c, SCO5666, G_SCO7139